Nemertelline
KEGG compound C17016

Properties:
- Formula: C20H14N4
- Exact mass: 310.1218
- Mol weight: 310.35

Cross-references:
- CAS: 59697-14-2
- PubChem: 96023497
- ChEBI: 80862
- J-GLOBAL: J20.372F
